Pathway: protein glycosylation
Organism: Aotus azarae (Azara's night monkey) (Simia azarae)

Class: Protein modification

Member: Galactoside alpha-(1,2)-fucosyltransferase 1, gene FUT1, UniProt Q866E6, EC 2.4.1.69, 2.4.1.344
  a beta-D-galactosyl-(1->4)-N-acetyl-beta-D-glucosaminyl derivative + GDP-beta-L-fucose = an alpha-L-Fuc-(1->2)-beta-D-Gal-(1->4)-beta-D-GlcNAc derivative + GDP + H(+) [RHEA:50668]
  a ganglioside GA1 + GDP-beta-L-fucose => a ganglioside Fuc-GA1 + GDP + H(+) [RHEA:48320]
  a beta-D-Gal-(1->3)-beta-D-GlcNAc-(1->3)-beta-D-Gal-(1->4)-beta-D-Glc-(1<->1')-Cer(d18:1(4E)) + GDP-beta-L-fucose => alpha-L-fucosyl-(1->2)- beta-D-galactosyl-(1->3)-N-acetyl-beta-D-glucosaminyl-(1->3)-beta-D-galactosyl-(1->4)-beta-D-glucosyl-(1<->1')-N-acylsphing-4-enine + GDP + H(+) [RHEA:32175]
  a neolactoside nLc4Cer(d18:1(4E)) + GDP-beta-L-fucose => a neolactoside IV(2)-alpha-Fuc-nLc4Cer(d18:1(4E)) + GDP + H(+) [RHEA:48304]
  a ganglioside GM1 + GDP-beta-L-fucose => a ganglioside Fuc-GM1 + GDP + H(+) [RHEA:48292]
  beta-D-galactosyl-(1->3)-N-acetyl-D-galactosamine + GDP-beta-L-fucose => alpha-L-fucosyl-(1->2)-beta-D-galactosyl-(1->3)-N-acetyl-D-galactosamine + GDP + H(+) [RHEA:62964]
  Location: Golgi apparatus, Golgi stack membrane; Single-pass type II membrane protein
  Function: Catalyzes the transfer of L-fucose, from a guanosine diphosphate-beta-L-fucose, to the terminal galactose residue of glycoconjugates through an alpha(1,2) linkage leading to H antigen synthesis that is an intermediate substrate in the synthesis of ABO blood group antigens. H antigen is essential for maturation of the glomerular layer of the main olfactory bulb, in cell migration and early cell-cell contacts during tumor associated angiogenesis (By similarity). Preferentially fucosylates soluble lactose and to a lesser extent fucosylates glycolipids gangliosides GA1 and GM1a (By similarity).
  Evidence for the pathway: by similarity
